Reaction: cefaloglycin + H2O = Substituted beta-amino acid
Not balanced or not checked.
Compounds:
- cefaloglycin (MNXM45944; chebi:34613), C18H19N3O6S, charge 0, SMILES CC(=O)OCC1=C(C(=O)O)N2C(=O)[C@@H](NC(=O)[C@H](N)C3=CC=CC=C3)[C@H]2SC1
- H2O (WATER; mnx:WATER), H2O, charge 0, SMILES [H]O[H]
- Substituted beta-amino acid (MNXM740674; sabiorkM:6865)

The same reaction in each source database:
- SABIO-RK: H2O + Cephaloglycin = Substituted beta-amino acid

Names: beta-lactamase
EC numbers: 3.5.2.6 (beta-lactamase)
Source identifiers: SABIO-RK 9746
MetaNetX MNXR133961
